CCDC17 (coiled-coil domain containing 17)
Signalling relations curated in SPIKE. Organism: Homo sapiens.

- Interacts with: FGFR3 (Y2H) [PMID 17145710]